betacyanin biosynthesis (via dopamine)

Organisms with evidence: not recorded in this copy
Source: MetaCyc

Steps:
1. 2 dopamine + oxygen => 2 dopamine quinone + 2 H2O (EC 1.10.3.-; RXN-8623)
   enzyme: dopamine oxidase, gene not recorded (protein subunit 1 tyrosinase + subunit 2 tyrosinase)
2. dopamine quinone + a reduced unknown electron carrier => 2-descarboxy-cyclo-dopa + an oxidized unknown electron carrier + H+ (RXN-8624; spontaneous)
3. 2-descarboxy-cyclo-dopa + betalamate + H+ + an oxidized unknown electron carrier => 2-descarboxy-betanidin + H2O + a reduced unknown electron carrier (RXN-8625; spontaneous)

Identifier: PWY-5439
Pathway class: Betalaine Alkaloid Biosynthesis
Part of: superpathway of betalain biosynthesis
Linked pathways: dopamine -> betaxanthin biosynthesis (via dopamine)
Expected taxonomic range: Fungi; Caryophyllales
Expected taxonomic range: Fungi; Caryophyllales
